TRIP10 (thyroid hormone receptor interactor 10)
Signalling relations curated in SPIKE. Organism: Homo sapiens.

- Upstream: ABL1 activates (+) TRIP10 by phosphorylation [Colicelli 2010, PMID 20841568] [ 0, PMID 19631450]
- Interacts with: CFL1 (IP) [PMID 16713569]; RXRA (IP) [PMID 16713569]; FNBP1 [PMID 18329367]; WBP11 (IP) [PMID 16189514, 16713569]; HTT (IP) [PMID 16713569]; CDC42 (IP) [PMID 10713100, 16189514]; DRAP1 (IP) [PMID 16713569]; LYN (Y2H) [PMID 12456510]; WAS (IP) [PMID 16713569]